Pathway figure: Diminishing Fear: Optogenetic Approach Toward Understanding Neural Circuits of Fear Control
Paper: Diminishing Fear: Optogenetic Approach Toward Understanding Neural Circuits of Fear Control. Natalia V. Luchkina, et al. Pharmacol Biochem Behav. 2018 Nov;174:64-79. PMC5681900, F4

Caption: After fear extinction, the conditioned fear response is supressed by the following three mechanisms. Excitatory glutamatergic neurotransmission at mPFC synapses onto principal BLA neurons (BLA/PN) decreases (1), whereas feedforward GABA-mediated inhibition in these projections remains intact. This results in a reduced excitation/inhibition balance in the mPFC-BLA pathway, and a consequent increase in functional efficiency of inhibition in the BLA during the CS presentation. The synaptic efficacy at mPFC projections to BLA local circuit interneurons (2) as well as to ITC (3) is unaffected by extinction training. The activation of interneurons causes frequency-dependent heterosynaptic inhibition in the auditory cortex-BLA pathway (the input providing auditory CS information), also reducing fear response during the auditory CS presentation. Reproduced from with permission from Elsevier.
